phosphoinositide-3-kinase regulatory subunit alpha/beta/delta
KEGG ortholog K02649
Symbol: PIK3R1_2_3

## Reactions catalysed
- ATP + 1-Phosphatidyl-D-myo-inositol <=> ADP + 1-Phosphatidyl-1D-myo-inositol 3-phosphate (R03362)
- ATP + 1-Phosphatidyl-D-myo-inositol 4,5-bisphosphate <=> ADP + Phosphatidylinositol-3,4,5-trisphosphate (R04545)
- ATP + 1-Phosphatidyl-1D-myo-inositol 4-phosphate <=> ADP + 1-Phosphatidyl-1D-myo-inositol 3,4-bisphosphate (R05795)

## Pathways
- EGFR tyrosine kinase inhibitor resistance (map01521)
- Endocrine resistance (map01522)
- Platinum drug resistance (map01524)
- ErbB signaling pathway (map04012)
- Ras signaling pathway (map04014)
- Rap1 signaling pathway (map04015)
- cAMP signaling pathway (map04024)
- Chemokine signaling pathway (map04062)
- HIF-1 signaling pathway (map04066)
- FoxO signaling pathway (map04068)
- Phosphatidylinositol signaling system (map04070)
- Sphingolipid signaling pathway (map04071)
- Phospholipase D signaling pathway (map04072)
- Hormone signaling (map04081)
- Autophagy - animal (map04140)
- Phagosome (map04145)
- mTOR signaling pathway (map04150)
- PI3K-Akt signaling pathway (map04151)
- AMPK signaling pathway (map04152)
- Apoptosis (map04210)
- Longevity regulating pathway (map04211)
- Longevity regulating pathway - multiple species (map04213)
- Cellular senescence (map04218)
- Axon guidance (map04360)
- VEGF signaling pathway (map04370)
- Osteoclast differentiation (map04380)
- Focal adhesion (map04510)
- IgSF CAM signaling (map04517)
- Integrin signaling (map04518)
- Signaling pathways regulating pluripotency of stem cells (map04550)
- Platelet activation (map04611)
- Neutrophil extracellular trap formation (map04613)
- Toll-like receptor signaling pathway (map04620)
- C-type lectin receptor signaling pathway (map04625)
- JAK-STAT signaling pathway (map04630)
- Natural killer cell mediated cytotoxicity (map04650)
- T cell receptor signaling pathway (map04660)
- B cell receptor signaling pathway (map04662)
- Fc epsilon RI signaling pathway (map04664)
- Fc gamma R-mediated phagocytosis (map04666)
- TNF signaling pathway (map04668)
- Leukocyte transendothelial migration (map04670)
- Neurotrophin signaling pathway (map04722)
- Cholinergic synapse (map04725)
- Inflammatory mediator regulation of TRP channels (map04750)
- Regulation of actin cytoskeleton (map04810)
- map04900 (map04900)
- Insulin signaling pathway (map04910)
- Progesterone-mediated oocyte maturation (map04914)
- Estrogen signaling pathway (map04915)
- Prolactin signaling pathway (map04917)
- Thyroid hormone signaling pathway (map04919)
- Regulation of lipolysis in adipocytes (map04923)
- Relaxin signaling pathway (map04926)
- GnRH secretion (map04929)
- Type II diabetes mellitus (map04930)
- Insulin resistance (map04931)
- Non-alcoholic fatty liver disease (map04932)
- AGE-RAGE signaling pathway in diabetic complications (map04933)
- Growth hormone synthesis, secretion and action (map04935)
- Aldosterone-regulated sodium reabsorption (map04960)
- Carbohydrate digestion and absorption (map04973)
- Alzheimer disease (map05010)
- Spinocerebellar ataxia (map05017)
- Prion disease (map05020)
- Bacterial invasion of epithelial cells (map05100)
- Shigellosis (map05131)
- Yersinia infection (map05135)
- Chagas disease (map05142)
- Amoebiasis (map05146)
- Hepatitis C (map05160)
- Hepatitis B (map05161)
- Measles (map05162)
- Human cytomegalovirus infection (map05163)
- Influenza A (map05164)
- Human papillomavirus infection (map05165)
- Human T-cell leukemia virus 1 infection (map05166)
- Kaposi sarcoma-associated herpesvirus infection (map05167)
- Herpes simplex virus 1 infection (map05168)
- Epstein-Barr virus infection (map05169)
- Human immunodeficiency virus 1 infection (map05170)
- Coronavirus disease - COVID-19 (map05171)
- Pathways in cancer (map05200)
- Viral carcinogenesis (map05203)
- Proteoglycans in cancer (map05205)
- MicroRNAs in cancer (map05206)
- Chemical carcinogenesis - receptor activation (map05207)
- Chemical carcinogenesis - reactive oxygen species (map05208)
- Colorectal cancer (map05210)
- Renal cell carcinoma (map05211)
- Pancreatic cancer (map05212)
- Endometrial cancer (map05213)
- Glioma (map05214)
- Prostate cancer (map05215)
- Melanoma (map05218)
- Chronic myeloid leukemia (map05220)
- Acute myeloid leukemia (map05221)
- Small cell lung cancer (map05222)
- Non-small cell lung cancer (map05223)
- Breast cancer (map05224)
- Hepatocellular carcinoma (map05225)
- Gastric cancer (map05226)
- Central carbon metabolism in cancer (map05230)
- Choline metabolism in cancer (map05231)
- PD-L1 expression and PD-1 checkpoint pathway in cancer (map05235)
- Diabetic cardiomyopathy (map05415)
- Lipid and atherosclerosis (map05417)
- Fluid shear stress and atherosclerosis (map05418)

## Diseases
- Agammaglobulinemias (H00085)
- SHORT syndrome (H01370)
- Activated PI3K-delta syndrome (H01387)
- Megalencephaly-polymicrogyria-polydactyly-hydrocephalus syndrome (H01885)

## Functional classification
- KEGG Orthology (KO) > Brite Hierarchies > Protein families: genetic information processing > Membrane trafficking
- Membrane trafficking > Endocytosis > Rab GTPases and associated proteins > Rab associated proteins

## Genes in model organisms
- Homo sapiens (human): P3R3URF-PIK3R3, PIK3R5, PIK3R1, PIK3R2, PIK3R3
- Mus musculus (house mouse): Pik3r1, Pik3r2, Pik3r3, Pik3r5
- Drosophila melanogaster (fruit fly): Pi3K21B
- Caenorhabditis elegans (nematode): aap-1
- Rattus norvegicus (rat): Pik3r1, Pik3r2, Pik3r5, Pik3r3
- Danio rerio (zebrafish): pik3r3b, pik3r2, pik3r1

## References
- Skolnik EY et al. Cloning of PI3 kinase-associated p85 utilizing a novel method for expression/cloning of target proteins for receptor tyrosine kinases. Cell 65:83-90 (1991) PMID:1849461
- Janssen JW et al. An oncogenic fusion product of the phosphatidylinositol 3-kinase p85beta subunit and HUMORF8, a putative deubiquitinating enzyme. Oncogene 16:1767-72 (1998) PMID:9582025
- Dey BR et al. Cloning of human p55 gamma, a regulatory subunit of phosphatidylinositol 3-kinase, by a yeast two-hybrid library screen with the insulin-like growth factor-I receptor. Gene 209:175-83 (1998) PMID:9524259
